SLC24A3 (Homo sapiens): relations recorded in HumanCyc
These relations were computed from reaction records, so a cited paper may support only one of the underlying steps.

SLC24A3 catalyses a step that follows the step catalysed by HCN1; HCN2; HCN3; HCN4; MFSD4B; NALCN; SCLT1; SCN10A; SCN11A; SCN1A; SCN1B; SCN2A; SCN2B; SCN3A; SCN3B; SCN4A; SCN4B; SCN5A; SCN7A; SCN9A; SCNN1A; SCNN1B; SCNN1D; SCNN1G; SLC10A1.
SLC24A3 catalyses a step that follows the step catalysed by SLC17A1 [PMID 8815811, 9478004, 10484410, 10662833, 11294880, 12379639 and 4 more]; SLC17A2 [PMID 8815811, 9478004, 10484410, 10662833, 11294880, 12379639 and 4 more]; SLC17A3 [PMID 8815811, 9478004, 10484410, 10662833, 11294880, 12379639 and 4 more]; SLC1A1 [PMID 7914198, 9478004, 10484410, 10662833, 11294880, 12379639 and 2 more]; SLC1A2 [PMID 7521911, 9478004, 10484410, 10662833, 11294880, 12379639 and 2 more]; SLC1A3; SLC1A4 [PMID 9478004, 10484410, 10662833, 11294880, 11824937, 12379639 and 3 more]; SLC1A5 [PMID 8702519, 9478004, 10484410, 10662833, 11294880, 12379639 and 2 more]; SLC1A6 [PMID 9478004, 10484410, 10662833, 11294880, 12379639, 14530974 and 1 more]; SLC20A1 [PMID 8041748, 8815811, 9478004, 10484410, 10662833, 11294880 and 6 more]; SLC20A2 [PMID 12205090, 29216956]; SLC23A1 [PMID 9478004, 10471399, 10484410, 10556483, 10556521, 10631088 and 8 more]; SLC23A2; SLC24A1; SLC28A2 [PMID 9435697, 9478004, 10484410, 10662833, 11294880, 12379639 and 2 more]; SLC34A1; SLC34A2 [PMID 8815811, 9478004, 10484410, 10610722, 10662833, 11294880 and 7 more]; SLC34A3 [PMID 8815811, 9478004, 10484410, 10662833, 11294880, 12379639 and 4 more]; SLC38A1 [PMID 1348489, 1376926, 7534987, 8954799, 9478004, 10391915 and 15 more]; SLC38A2 [PMID 1348489, 7534987, 8954799, 9478004, 10484410, 10662833 and 13 more]; SLC38A5 [PMID 9478004, 10484410, 10662833, 10823827, 11294880, 12379639 and 3 more]; SLC44A1; SLC4A10 [PMID 9478004, 10484410, 10662833, 11294880, 12379639, 14722772 and 1 more]; SLC4A11; SLC4A5 [PMID 9235899, 9478004, 9651366, 9856482, 10347222, 10362779 and 10 more].
SLC24A3 catalyses a step that follows the step catalysed by SLC4A8 [PMID 9478004, 10484410, 10662833, 11133997, 11294880, 12379639 and 2 more]; SLC5A1 [PMID 1372904, 2490366, 7537337, 7789985, 8063771, 8559252 and 16 more]; SLC5A10 [PMID 1372904, 1415574, 7537337, 7789985, 8282810, 9478004 and 9 more]; SLC5A11 [PMID 1372904, 7537337, 7789985, 9478004, 10484410, 10662833 and 7 more]; SLC5A2 [PMID 1372904, 1415574, 7537337, 7789985, 8282810, 9478004 and 9 more]; SLC5A3 [PMID 1372904, 1415574, 2490366, 7537337, 7789985, 8063771 and 20 more]; SLC5A4; SLC5A5 [PMID 1372904, 2490366, 7537337, 7789985, 8063771, 8559252 and 14 more]; SLC5A7 [PMID 9478004, 10484410, 10662833, 11027560, 11068039, 11294880 and 3 more]; SLC5A9 [PMID 1372904, 1415574, 7537337, 7789985, 8282810, 9478004 and 10 more]; SLC6A1 [PMID 9478004, 10484410, 10662833, 11294880, 12379639, 12719981 and 1 more]; SLC6A11 [PMID 9478004, 10484410, 10662833, 11294880, 12379639, 12719981 and 1 more]; SLC6A12 [PMID 9478004, 10484410, 10662833, 11294880, 12379639, 12719981 and 1 more]; SLC6A13 [PMID 9478004, 10484410, 10662833, 11294880, 12379639, 12719981 and 1 more]; SLC6A18 [PMID 19478081]; SLC6A2 [PMID 9478004, 10484410, 10662833, 11294880, 12379639, 12719981 and 1 more]; SLC6A3 [PMID 9478004, 10484410, 10662833, 11294880, 12379639, 12719981 and 1 more]; SLC6A4 [PMID 9478004, 10484410, 10662833, 11294880, 12379639, 12719981 and 1 more]; SLC6A5 [PMID 9478004, 10484410, 10662833, 11294880, 12379639, 12719981 and 1 more]; SLC6A6 [PMID 1324004, 2206910, 8010975, 9478004, 10484410, 10662833 and 8 more]; SLC6A7 [PMID 9478004, 10484410, 10662833, 11294880, 12379639, 12719981 and 1 more]; SLC6A8 [PMID 7953292, 9478004, 10484410, 10662833, 11294880, 12379639 and 2 more]; SLC6A9; SLC9A1 [PMID 2536298, 2581505, 7631746, 7759094, 8199403, 8595899 and 9 more]; SLC9A2 [PMID 2536298, 2581505, 7631746, 7759094, 8199403, 8595899 and 9 more].
SLC24A3 catalyses a step that follows the step catalysed by SLC9A3 [PMID 2536298, 2581505, 7631746, 7759094, 8199403, 8595899 and 9 more]; SLC9A4 [PMID 2536298, 2581505, 7631746, 7759094, 8199403, 8595899 and 9 more]; SLC9A5; SLC9A6; SLC9A7 [PMID 9478004, 10484410, 10662833, 11279194, 11294880, 12379639 and 2 more]; SLC9A8 [PMID 9478004, 10484410, 10662833, 11279194, 11294880, 12379639 and 2 more]; SLC9A9; SLC9C1; SLC9C2.
SLC24A3 catalyses a step that precedes the step catalysed by HCN1; HCN2; HCN3; HCN4; MFSD4B; NALCN; SCLT1; SCN10A; SCN11A; SCN1A; SCN1B; SCN2A; SCN2B; SCN3A; SCN3B; SCN4A; SCN4B; SCN5A; SCN7A; SCN9A; SCNN1A; SCNN1B; SCNN1D; SCNN1G; SLC10A1.
SLC24A3 catalyses a step that precedes the step catalysed by SLC17A1 [PMID 8815811, 9478004, 10484410, 10662833, 11294880, 12379639 and 4 more]; SLC17A2 [PMID 8815811, 9478004, 10484410, 10662833, 11294880, 12379639 and 4 more]; SLC17A3 [PMID 8815811, 9478004, 9856482, 10484410, 10662833, 11294880 and 8 more]; SLC1A1 [PMID 7914198, 9478004, 10484410, 10662833, 11294880, 12379639 and 2 more]; SLC1A2 [PMID 7521911, 9478004, 10484410, 10662833, 11294880, 12379639 and 2 more]; SLC1A3; SLC1A4 [PMID 9478004, 10484410, 10662833, 11294880, 11824937, 12379639 and 3 more]; SLC1A5 [PMID 8702519, 9478004, 10484410, 10662833, 11294880, 12379639 and 2 more]; SLC1A6 [PMID 9478004, 10484410, 10662833, 11294880, 12379639, 14530974 and 1 more]; SLC20A1 [PMID 8041748, 8815811, 9478004, 10484410, 10662833, 11294880 and 6 more]; SLC20A2 [PMID 12205090, 29216956]; SLC23A1 [PMID 9478004, 10471399, 10484410, 10556483, 10556521, 10631088 and 8 more]; SLC23A2; SLC24A1; SLC28A2 [PMID 9435697, 9478004, 10484410, 10662833, 11294880, 12379639 and 2 more]; SLC34A1; SLC34A2 [PMID 8815811, 9478004, 10484410, 10610722, 10662833, 11294880 and 7 more]; SLC34A3 [PMID 8815811, 9478004, 10484410, 10662833, 11294880, 12379639 and 4 more]; SLC38A1 [PMID 1348489, 1376926, 7534987, 8954799, 9478004, 10391915 and 15 more]; SLC38A2 [PMID 1348489, 7534987, 8954799, 9478004, 10484410, 10662833 and 13 more]; SLC38A5 [PMID 9478004, 10484410, 10662833, 10823827, 11294880, 12379639 and 3 more]; SLC44A1; SLC4A10 [PMID 9478004, 10484410, 10662833, 11294880, 12379639, 14722772 and 1 more]; SLC4A11; SLC4A5 [PMID 9235899, 9478004, 9651366, 9856482, 10347222, 10362779 and 10 more].
SLC24A3 catalyses a step that precedes the step catalysed by SLC4A8 [PMID 9478004, 10484410, 10662833, 11133997, 11294880, 12379639 and 2 more]; SLC5A1 [PMID 1372904, 2490366, 7537337, 7789985, 8063771, 8559252 and 16 more]; SLC5A10 [PMID 1372904, 1415574, 7537337, 7789985, 8282810, 9478004 and 9 more]; SLC5A11 [PMID 1372904, 7537337, 7789985, 9478004, 10484410, 10662833 and 7 more]; SLC5A2 [PMID 1372904, 1415574, 7537337, 7789985, 8282810, 9478004 and 9 more]; SLC5A3 [PMID 1372904, 1415574, 2490366, 7537337, 7789985, 8063771 and 20 more]; SLC5A4; SLC5A5 [PMID 1372904, 2490366, 7537337, 7789985, 8063771, 8559252 and 14 more]; SLC5A7 [PMID 9478004, 10484410, 10662833, 11027560, 11068039, 11294880 and 3 more]; SLC5A9 [PMID 1372904, 1415574, 7537337, 7789985, 8282810, 9478004 and 10 more]; SLC6A1 [PMID 9478004, 10484410, 10662833, 11294880, 12379639, 12719981 and 1 more]; SLC6A11 [PMID 9478004, 10484410, 10662833, 11294880, 12379639, 12719981 and 1 more]; SLC6A12 [PMID 9478004, 10484410, 10662833, 11294880, 12379639, 12719981 and 1 more]; SLC6A13 [PMID 9478004, 10484410, 10662833, 11294880, 12379639, 12719981 and 1 more]; SLC6A18 [PMID 19478081]; SLC6A2 [PMID 9478004, 10484410, 10662833, 11294880, 12379639, 12719981 and 1 more]; SLC6A3 [PMID 9478004, 10484410, 10662833, 11294880, 12379639, 12719981 and 1 more]; SLC6A4 [PMID 9478004, 10484410, 10662833, 11294880, 12379639, 12719981 and 1 more]; SLC6A5 [PMID 9478004, 10484410, 10662833, 11294880, 12379639, 12719981 and 1 more]; SLC6A6 [PMID 1324004, 2206910, 8010975, 9478004, 10484410, 10662833 and 8 more]; SLC6A7 [PMID 9478004, 10484410, 10662833, 11294880, 12379639, 12719981 and 1 more]; SLC6A8 [PMID 7953292, 9478004, 10484410, 10662833, 11294880, 12379639 and 2 more]; SLC6A9; SLC9A1 [PMID 2536298, 2581505, 7631746, 7759094, 8199403, 8595899 and 9 more]; SLC9A2 [PMID 2536298, 2581505, 7631746, 7759094, 8199403, 8595899 and 9 more].
SLC24A3 catalyses a step that precedes the step catalysed by SLC9A3 [PMID 2536298, 2581505, 7631746, 7759094, 8199403, 8595899 and 9 more]; SLC9A4 [PMID 2536298, 2581505, 7631746, 7759094, 8199403, 8595899 and 9 more]; SLC9A5; SLC9A6 [PMID 9478004, 9856482, 10662833, 11294880, 11940519, 12379639 and 7 more]; SLC9A7 [PMID 9478004, 9856482, 10484410, 10662833, 11279194, 11294880 and 6 more]; SLC9A8 [PMID 9478004, 9856482, 10484410, 10662833, 11279194, 11294880 and 5 more]; SLC9A9 [PMID 9478004, 9856482, 10662833, 11294880, 12379639, 15522866 and 3 more]; SLC9C1; SLC9C2.
SLC24A3 controls transport of the chemical calcium(2+) [PMID 9478004, 9856482, 10484410, 10662833, 11294880, 12379639 and 3 more]; sodium(1+) [PMID 9478004, 9856482, 10662833, 11294880, 12379639, 16357253 and 1 more].